1,1,1,2,2-pentafluoro-7-phenylheptan-3-one
Homo sapiens, Comparative Toxicogenomics Database, MeSH C533806

Interactions in context:
- [1,1,1,2,2-pentafluoro-7-phenylheptan-3-one co-treated with Orlistat] inhibits the reaction [APP protein modified form results in increased secretion of Arachidonic Acid] (PMID 28721267)

Effects on cell and tissue processes:
- [1,1,1,2,2-pentafluoro-7-phenylheptan-3-one co-treated with Orlistat] inhibits the reaction [APP protein modified form results in decreased cellular metabolic process], in Neurons, Cell Line, Tumor (PMID 28721267)
- 1,1,1,2,2-pentafluoro-7-phenylheptan-3-one inhibits the reaction [APP protein modified form results in decreased cellular metabolic process], in Neurons, Cell Line, Tumor (PMID 28721267)
